Schematic representation of the nucleus to cytoplasm NFKB activation pathway in JCV infection
The DNA damage response promotes polyomavirus JC infection by nucleus to cytoplasm NF- kappaB activation. Martyn K. White, et al. Virol J. 2017;14:31. PMC5312431, F6

Schematic representation of the nucleus to cytoplasm NF-κB activation pathway in JCV infection. Infection of glial cells by JCV results in stress leading to NEMO sumoylation in the nucleus ① and activation of the DDR ②, which phosphorylates and activates ATM ③. Activated ATM binds NEMO and leads to phosphorylation of NEMO on Ser85 ④, which is involved in NEMO ubiquitination and export from the nucleus ⑤ to the cytoplasm. ATM and NEMO activate IKK ⑥, which phosphorylates IκB leading to IκB degradation ⑦ and release of NF-κB ⑧ to migrate to the nucleus ⑨. Meanwhile, Rad51 is induced by the DDR ⑩ and associates with nuclear NF-κB ⑪ to activate JCV transcription ⑫
